Complex: Alkanesulfonate monooxygenase complex
Organism: Escherichia coli K-12
Complex Portal accession: CPX-2117
Also called: alkanesulfonate, reduced-FMN:oxygen oxidoreductase; sulfate starvation-induced protein 6; FMNH2-dependent aliphatic sulfonate monooxygenase; SsuD complex
Assembly: Homotetramer

An alkanesulfonate monooxygenase that catalyses the conversion of alkanesulfonates into aldehydes and sulfite under conditions of sulfate or cysteine starvation. This process absolutely requires the presences of oxygen and FMNH2, the latter is provided by the flavin oxidoreductase SsuE (CPX-2118).

Properties: MW = 181 kD (tetramer)

Gene Ontology: alkanesulfonate catabolic process (GO:0046306); cellular response to sulfur starvation (GO:0010438); alkanesulfonate monooxygenase complex (GO:1990201); alkanesulfonate monooxygenase activity (GO:0008726)

Components:
1. ssuD (Alkanesulfonate monooxygenase, UniProt P80645), 4 copies

EC: 1.14.14.5
Rhea reactions: RHEA:23064
PDB structures: 1m41
Evidence: physical interaction evidence used in manual assertion (ECO:0000353)
References: PMID 11827487, PMID 12445781